# GRIK3
Organism: Homo sapiens
Protein name: Glutamate receptor ionotropic, kainate 3

Ligands in cell-cell communication lists:
1. L-Glutamic acid: listed by MEBOCOST, MetaLinksDB; metabolite receptor; metabolite activation; score 964
2. GLS+SLC17A6: listed by OmniPath ligrecextra; PMID 24155668, 14612154
3. GLS+SLC17A7: listed by OmniPath ligrecextra; PMID 24155668, 14612154
4. GLS+SLC17A8: listed by OmniPath ligrecextra; PMID 24155668, 14612154
5. GLS+SLC1A1: listed by OmniPath ligrecextra; PMID 24155668, 14612154
6. GLS+SLC1A2: listed by OmniPath ligrecextra; PMID 24155668, 14612154
7. GLS+SLC1A3: listed by OmniPath ligrecextra; PMID 24155668, 14612154
8. GLS+SLC1A6: listed by OmniPath ligrecextra; PMID 24155668, 14612154
9. GLS+SLC1A7: listed by OmniPath ligrecextra; PMID 24155668, 14612154
10. GLS2+SLC17A6: listed by OmniPath ligrecextra; PMID 24155668, 14612154
11. GLS2+SLC17A7: listed by OmniPath ligrecextra; PMID 24155668, 14612154
12. GLS2+SLC17A8: listed by OmniPath ligrecextra; PMID 24155668, 14612154
13. GLS2+SLC1A1: listed by OmniPath ligrecextra; PMID 24155668, 14612154
14. GLS2+SLC1A2: listed by OmniPath ligrecextra; PMID 24155668, 14612154
15. GLS2+SLC1A3: listed by OmniPath ligrecextra; PMID 24155668, 14612154
16. GLS2+SLC1A6: listed by OmniPath ligrecextra; PMID 24155668, 14612154
17. GLS2+SLC1A7: listed by OmniPath ligrecextra; PMID 24155668, 14612154
18. Glu (made or released through GLS+SLC17A6+SLC17A7+SLC17A8): listed by NeuronChatDB; Neurotransmitter
19. Glutamate (made or released through SLC17A6+GLS): listed by CellPhoneDB v5; Signaling by Glutamate; ligand-receptor
20. Glutamate (made or released through SLC17A6+GLS2): listed by CellPhoneDB v5; Signaling by Glutamate; ligand-receptor
21. Glutamate (made or released through SLC17A7+GLS): listed by CellPhoneDB v5; Signaling by Glutamate; ligand-receptor
22. Glutamate (made or released through SLC17A7+GLS2): listed by CellPhoneDB v5; Signaling by Glutamate; ligand-receptor
23. Glutamate (made or released through SLC17A8+GLS): listed by CellPhoneDB v5; Signaling by Glutamate; ligand-receptor
24. Glutamate (made or released through SLC17A8+GLS2): listed by CellPhoneDB v5; Signaling by Glutamate; ligand-receptor
25. Glutamate (made or released through SLC1A1+GLS): listed by CellPhoneDB v5; Signaling by Glutamate; ligand-receptor
26. Glutamate (made or released through SLC1A1+GLS2): listed by CellPhoneDB v5; Signaling by Glutamate; ligand-receptor
27. Glutamate (made or released through SLC1A2+GLS): listed by CellPhoneDB v5; Signaling by Glutamate; ligand-receptor
28. Glutamate (made or released through SLC1A2+GLS2): listed by CellPhoneDB v5; Signaling by Glutamate; ligand-receptor
29. Glutamate (made or released through SLC1A3+GLS): listed by CellPhoneDB v5; Signaling by Glutamate; ligand-receptor
30. Glutamate (made or released through SLC1A3+GLS2): listed by CellPhoneDB v5; Signaling by Glutamate; ligand-receptor
31. Glutamate (made or released through SLC1A6+GLS): listed by CellPhoneDB v5; Signaling by Glutamate; ligand-receptor
32. Glutamate (made or released through SLC1A6+GLS2): listed by CellPhoneDB v5; Signaling by Glutamate; ligand-receptor
33. Glutamate (made or released through SLC1A7+GLS): listed by CellPhoneDB v5; Signaling by Glutamate; ligand-receptor
34. Glutamate (made or released through SLC1A7+GLS2): listed by CellPhoneDB v5; Signaling by Glutamate; ligand-receptor
35. L-Aspartic acid: listed by MetaLinksDB; metabolite activation; score 908
36. SLC17A6+GLS: listed by CellChatDB v2; Glutamate signalling; non-protein signaling; PMID 24155668, 14612154
37. SLC17A6+GLS2: listed by CellChatDB v2; Glutamate signalling; non-protein signaling; PMID 24155668, 14612154
38. SLC17A7+GLS: listed by CellChatDB v2; Glutamate signalling; non-protein signaling; PMID 24155668, 14612154
39. SLC17A7+GLS2: listed by CellChatDB v2; Glutamate signalling; non-protein signaling; PMID 24155668, 14612154
40. SLC17A8+GLS: listed by CellChatDB v2; Glutamate signalling; non-protein signaling; PMID 24155668, 14612154
41. SLC17A8+GLS2: listed by CellChatDB v2; Glutamate signalling; non-protein signaling; PMID 24155668, 14612154
42. SLC1A1+GLS: listed by CellChatDB v2; Glutamate signalling; non-protein signaling; PMID 24155668, 14612154
43. SLC1A1+GLS2: listed by CellChatDB v2; Glutamate signalling; non-protein signaling; PMID 24155668, 14612154
44. SLC1A2+GLS: listed by CellChatDB v2; Glutamate signalling; non-protein signaling; PMID 24155668, 14612154
45. SLC1A2+GLS2: listed by CellChatDB v2; Glutamate signalling; non-protein signaling; PMID 24155668, 14612154
46. SLC1A3+GLS: listed by CellChatDB v2; Glutamate signalling; non-protein signaling; PMID 24155668, 14612154
47. SLC1A3+GLS2: listed by CellChatDB v2; Glutamate signalling; non-protein signaling; PMID 24155668, 14612154
48. SLC1A6+GLS: listed by CellChatDB v2; Glutamate signalling; non-protein signaling; PMID 24155668, 14612154
49. SLC1A6+GLS2: listed by CellChatDB v2; Glutamate signalling; non-protein signaling; PMID 24155668, 14612154
50. SLC1A7+GLS: listed by CellChatDB v2; Glutamate signalling; non-protein signaling; PMID 24155668, 14612154
51. SLC1A7+GLS2: listed by CellChatDB v2; Glutamate signalling; non-protein signaling; PMID 24155668, 14612154